Pathway figure: Neurotrophic factors and their receptors in dopamine neurons
Paper: Neuroregeneration in Parkinson’s Disease: From Proteins to Small Molecules. Yulia A. Sidorova, et al. Curr Neuropharmacol. 2019 Mar;17(3):268-287. PMC6425072, F2
Candidate Homo sapiens genes, from OCR of the figure and alias matching: BDNF, NRTN, GDNF, GDF15, CNTF, LIF, RET, MANF, GFRA1, GFRAL, CDNF, LIFR, CNTFR

Caption: Neurotrophic factors and their receptors in dopamine neurons. Dopamine neurons express receptors of neurotrophins (TrkB and p75NTR), GFLs (GFRa and RET), potential distant GFL member GDF15 (GFRAL and RET), neurokines (gp130, LIFR, and CNTFR). Binding of all the afore-mentioned ligands leads to activation of intracellular signaling cascades promoting the survival of neuronal cells, neurite outgrowth and arborization, migration and differentiation of neuronal precursors. MANF and CDNF transmit signals intracellularly via unfolded protein response (UPR) pathways under endoplasmic reticulum (ER) stress. The particular molecular mechanism of action of MANF and CDNF in the cells is poorly understood; however, these proteins can prevent neuronal death induced by ER stress, probably by inhibition of UPR. The ability of MANF and CDNF to protect and restore dopamine neurons when delivered externally implies the existence of a mechanism of their internalization either via yet undiscovered surface receptor (MANF/CDNFR) or via their documented interaction with lipids. Binding of proneurotrophins to p75NTR activates the JNK pathway and leads to cell death. (The color version of the figure is available in the electronic copy of the article).
